MNXR185385: reaction in the MetaNetX namespace

Reaction: (2E,5S,6E,8E,10E)-1-aminododeca-2,6,8,10-tetraen-5-ol = (3Z,5S,6E,8E,10E)-1-aminododeca-3,6,8,10-tetraen-5-ol
Mass and charge balanced.

The same reaction in each source database:
- MetaCyc RXN-18637: (2E,5S,6E,8E,10E)-1-aminododeca-2,6,8,10-tetraen-5-ol <=> (3Z,5S,6E,8E,10E)-1-aminododeca-3,6,8,10-tetraen-5-ol
- ModelSEED rxn43811: (2E,5S,6E,8E,10E)-1-aminododeca-2,6,8,10-tetraen-5-ol = (3Z,5S,6E,8E,10E)-1-aminododeca-3,6,8,10-tetraen-5-ol
